Igk-V28 (MGI:MGI:96511)
Organism: Mus musculus
Type: Gene Ontology causal activity model

Annotated activities:
- Igk-V28 acts causally upstream of or within response to bacterium [PMID 23012479]